Caption: (A) ER-stress: Mutant SOD1 was shown to interact with Derlin1, a protein that plays a major role in the transport of misfolded proteins from the endoplasmic reticulum (ER) lumen to the cytosol. This mutant SOD1-Derlin1 interaction results in accumulation of misfolded proteins in the ER-lumen and thereby ER-stress. The latter provokes activation of apoptosis signal-regulating kinase 1 ASK1 by a yet unidentified mechanism. It is not known exactly in which cells Derlin-1 and mutant SOD1 interact. (B) Superoxide production: A strong interaction of mutant SOD1 with Rac1 was recently demonstrated to result in keeping Nox in the activating stage. This led to the production of increased amounts of superoxide in the extracellular space that is toxic for neighboring cells. While the Nox pathway is intrinsically active in both motor neurons and glia, the disease relevant cellular site of the Rac1/SOD1 interaction remains unclear.
Paper: Neurodegeneration. Magdalini Polymenidou, et al. Nature. ;454(7202):284-285. PMC3625042, F1
Pathway figure: Neurodegeneration
